Pathway: NAD(+) biosynthesis
Organism: Borrelia hermsii (strain HS1 / DAH)

Class: Cofactor biosynthesis

Sub-pathway: deamido-NAD(+) from nicotinate D-ribonucleotide
Step 1 of 1: Probable nicotinate-nucleotide adenylyltransferase, gene nadD (BH0782), UniProt B2S1C4, EC 2.7.7.18
  nicotinate beta-D-ribonucleotide + ATP + H(+) = deamido-NAD(+) + diphosphate [RHEA:22860]
  Function: Catalyzes the reversible adenylation of nicotinate mononucleotide (NaMN) to nicotinic acid adenine dinucleotide (NaAD).
  Evidence for the pathway: by sequence model
